MNXR121980: (R)-3-(4-hydroxyphenyl)lactate acyltransferase

Reaction: (E)-4-coumaroyl-CoA (MNXM1363816) + (2R)-2-hydroxy-3-(4-hydroxyphenyl)propanoate (MNXM988) = CoA (MNXM727276) + 4-coumaroyl-4'-hydroxyphenyllactate (MNXM8142)
Mass and charge balanced.
EC numbers: 2.3.1

The same reaction in each source database:
- MetaCyc RXN-7626 ((R)-3-(4-hydroxyphenyl)lactate acyltransferase): (R)-3-(4-hydroxyphenyl)lactate + (E)-4-coumaroyl-CoA => 4-coumaroyl-4'-hydroxyphenyllactate + coenzyme A
- ModelSEED rxn24336 (RXN-7626.c; (R)-3-(4-hydroxyphenyl)lactate acyltransferase): 4-Coumaroyl-CoA + (R)-3-(4-Hydroxyphenyl)lactate = CoA + 4-coumaroyl-4'-hydroxyphenyllactate
